Pathway figure: Proposed metabolic pathways for synthesis of all-trans, 9-cis, and 11-cis retinoids
Paper: The identification of a 9-cis retinol dehydrogenase in the mouse embryo reveals a pathway for synthesis of 9-cis retinoic acid. Anna Romert, et al. Proc Natl Acad Sci U S A. 1998 Apr 14;95(8):4404-4409. PMC22501, F5

Caption: Proposed metabolic pathways for synthesis of all-trans, 9-cis, and 11-cis retinoids. The existence of a 9-cis RDH suggests that 9-cis retinol is generated from all-trans retinol by using an evolutionary conserved mechanism similar to that involved in the generation of 11-cis retinol in the visual system. The proposed metabolic route generating 9-cis RA from 9-cis retinol is similar to that generating all-trans RA from all-trans retinol.
